# Succinate dehydrogenase hydrophobic membrane anchor subunit (sdhD, PA1582)

Organism: Pseudomonas aeruginosa PAO1
Location: Cell inner membrane; Multi-pass membrane protein
General function: Involved in succinate dehydrogenase activity
Specific function: Membrane-anchoring subunit of succinate dehydrogenase (SDH)

## Reactions
Succinic acid + Acceptor <=> Fumaric acid + Reduced acceptor
ETR-Quinones + succinate => ETR-Quinols + fumarate

## Metabolites
FAD; FADH2; Fumaric acid; Hydroquinone; Quinone; Succinic acid; Ubiquinol-1; Ubiquinol-10; Ubiquinol-2; Ubiquinol-3; Ubiquinol-4; Ubiquinol-5; Ubiquinol-6; Ubiquinol-7; Ubiquinol-8; Ubiquinol-9; Ubiquinone-0; Ubiquinone-1; Ubiquinone-10; Ubiquinone-2; Ubiquinone-3; Ubiquinone-4; Ubiquinone-5; Ubiquinone-6; Ubiquinone-7; Ubiquinone-8

## Gene Ontology
Component: cell part; integral to membrane; intrinsic to membrane; membrane part
Function: binding; catalytic activity; cation binding; heme binding; ion binding; iron ion binding; metal ion binding; oxidoreductase activity; oxidoreductase activity, acting on the CH-CH group of donors; succinate dehydrogenase activity; transition metal ion binding
Process: acetyl-CoA catabolic process; acetyl-CoA metabolic process; cellular metabolic process; coenzyme metabolic process; cofactor metabolic process; metabolic process; tricarboxylic acid cycle